D-arginine degradation (PWY-6422)

Organism: Pseudomonas aeruginosa PAO1
Source: PAMDB

Proteins
NAD(P)H-dependent anabolic L-arginine dehydrogenase, DauB (dauB, PA3862); D-amino acid dehydrogenase small subunit (dadA, PA5304)

Metabolites
Hydrogen ion; Water; Ammonium; 5-guanidino-2-oxo-pentanoate; L-arginine; iminoarginine; D-arginine